MT-ND2
Organism: Homo sapiens
Identifier: P03891
Protein name: NADH-ubiquinone oxidoreductase chain 2

Regulation collected from pathway and interaction resources:
1. SRC (Proto-oncogene tyrosine-protein kinase Src) acts on MT-ND2 [HPRD, Lit-BM-17, PhosphoPoint; PMID 15069201]

Intercellular roles and location: intracellular, transmembrane